Astrocytes
Organism: Homo sapiens
Source: PanglaoDB, cell type

Members (63):
AANAT, ACSBG1, ACSL6, AGT, ALDH1L1, ALDOC, APOE, AQP4, BYSL, CCR7, CD40, CLDN10, CMTM5, DIO2, ENTPD2, ETS1, FABP7, FGFR3, FZD2, GFAP, GJA1, GJB6, GPR37L1, GSTA4, HMG20A, HSPA2, HSPB6, HTRA1, IL23A, ITIH3, LCAT, LCN2, LUZP2, NFATC3, NKAIN4, NTSR2, PLA2G7, PLXNB1, RLBP1, S100A8, S100B, S1PR1, SLC16A2, SLC1A2, SLC1A3, SLC1A6, SLC25A28, SLC25A46, SLC39A12, SLC4A4
SLC6A11, SLC7A10, SLIT1, SNPH, SOCS3, SOX9, SRR, SYNE1, SYNM, TEAD1, TRIL, VIM, WNT3